2,3-di-O-geranyl-sn-glycerol-1-phospho-3'-sn-glycerol phosphate (cpd15843) in ModelSEED biochemistry

formula C46H77O11P2, charge -3, mass 867.0

Synonyms: 2,3-di-O-geranyl-sn-glycerol-1-phospho-3’-sn-glycerol phosphate

BiGG dggpgp

Formed in:
- Glycerol-3-phosphate + CDP-2,3-digeranylgeranyl-sn-glycerol <=> CMP + H+ + 2,3-di-O-geranyl-sn-glycerol-1-phospho-3'-sn-glycerol phosphate (rxn10454)
Consumed in:
- H2O + 2,3-di-O-geranyl-sn-glycerol-1-phospho-3'-sn-glycerol phosphate <=> Phosphate + 2,3-di-O-geranyl-sn-glycerol-1-phospho-3'-sn-glycerol (rxn10487)